# Non-canonical polycomb repressive complex 1.4, RNF2-RYBP variant
Organism: Homo sapiens
Complex Portal accession: CPX-2571
Also called: Non-canonical PRC1 complex; ncPRC1.4 complex

E3 ubiquitin-protein ligase that acts as a transcriptional repressor by mediating the monoubiquitination of Lys-119 of histone H2A, compacting chromatin, stalling RNA polymerase II and transcriptionally silencing genes critical for development.

Properties: The RNF2 and PCGF component associate through extensive contacts between partially hydrophilic surfaces of their RING fingers, forming a heterodimeric RING ubiquitin ligase.

Gene Ontology: chromatin (GO:0000785); heterochromatin formation (GO:0031507); PRC1 complex (GO:0035102); negative regulation of DNA-templated transcription (GO:0045892); histone ubiquitin ligase activity (H2A-K119 specific) (GO:0140862)

Components:
BMI1 (Polycomb complex protein BMI-1, UniProt P35226)
RYBP (RING1 and YY1-binding protein, UniProt Q8N488)
RNF2 (E3 ubiquitin-protein ligase RING2, UniProt Q99496)

EC: 2.3.2.27
PDB structures: 3IXS
Evidence: biological system reconstruction evidence based on inference from background scientific knowledge used in manual assertion (ECO:0005547)
References: PMID 22325352, PMID 33202645